Cytochrome b (gene CYTB, UniProt Q5EG28, BMDBP01491)

Organism: Bos taurus
Type: enzyme
General function: Energy production and conversion
Specific function: Component of the ubiquinol-cytochrome c reductase complex (complex III or cytochrome b-c1 complex) that is part of the mitochondrial respiratory chain. The b-c1 complex mediates electron transfer from ubiquinol to cytochrome c. Contributes to the generation of a proton gradient across the mitochondrial membrane that is then used for ATP synthesis.

Associated metabolites:
Heme